Data on one enzyme class from the literature (BRENDA) (part 5 of 19)
Reaction: a D-amino acid + H2O + O2 = a 2-oxo carboxylate + NH3 + H2O2

Substrates and products (continued):
- D-phenylglycine + H2O + O2 -> benzoylformic acid + NH3 + H2O2; Trigonopsis variabilis, Sus scrofa, Rhodotorula toruloides [Schraeder 1996, Moreno 1996, Caligiuri 2008]
- D-Pro + H2O + O2 -> 2-oxopentanoate + NH3 + H2O2; Cyprinus carpio, Rhodotorula toruloides, Homo sapiens, Sus scrofa [Sarower 2005, Boselli 2002, Molla 2006, Setoyama 2006, Kawazoe 2006]
- D-Pro + H2O + O2 -> 2-oxopentanoic acid + NH3 + H2O2; Rhodotorula toruloides [Sacchi 2002]
- D-proline + H2O + O2 -> 2-oxopentanoate + NH3 + H2O2; Homo sapiens [Murtas 2017, Rachadech 2020]
- D-proline + H2O + O2 -> 2-oxopentanoate + NH3 + H2O2 (best substrate); Todarodes pacificus, Sus scrofa, Homo sapiens [Sarower 2004, Pollegioni 2007a, Pollegioni 2007b]
- D-proline + H2O + O2 -> 2-oxopentanoate + NH3 + H2O2 (best substrate, 100% activity in tadpoles and adults); Xenopus laevis [Soma 2013]
- D-proline + H2O + O2 -> 2-oxopentanoic acid + NH3 + H2O2; Cyprinus carpio, Sus scrofa, Rhodotorula toruloides, Homo sapiens, Rattus norvegicus [Pollegioni 2007a, Fang 2008, Rosini 2008, Sacchi 2012, Frattini 2011]
- D-proline + H2O + O2 -> 2-oxopentanoic acid + NH3 + H2O2 (0.25% activity compared to D-methionine); Glutamicibacter protophormiae [Geueke 2007]
- D-proline + H2O + O2 -> 2-oxopentanoic acid + NH3 + H2O2 (1.1% activity in tadpoles compared to D-proline); Xenopus laevis [Soma 2013]
- D-proline + H2O + O2 -> 2-oxopentanoic acid + NH3 + H2O2 (1.4% of the activity with D-Ala); [Candida] boidinii [Tishkov 2005]
- D-proline + H2O + O2 -> 2-oxopentanoic acid + NH3 + H2O2 (21% activity compared to D-alanine); Trigonopsis variabilis [Wang 2008a]
- D-proline + H2O + O2 -> 2-oxopentanoic acid + NH3 + H2O2 (22% of the activity with D-Ala); Fusarium oxysporum [Tishkov 2005]
- D-proline + H2O + O2 -> 2-oxopentanoic acid + NH3 + H2O2 (25% of the activity with D-Val); Trigonopsis variabilis [Tishkov 2005]
- D-proline + H2O + O2 -> 2-oxopentanoic acid + NH3 + H2O2 (4% of the activity with D-Met); Acrostalagmus luteoalbus [Tishkov 2005]
- D-proline + H2O + O2 -> 2-oxopentanoic acid + NH3 + H2O2 (41% of the activity with D-Ala); Candida parapsilosis [Tishkov 2005]
- D-proline + H2O + O2 -> 2-oxopentanoic acid + NH3 + H2O2 (46% activity compared to D-alanine); Rhodotorula toruloides [Wang 2008a]
- D-proline + H2O + O2 -> 2-oxopentanoic acid + NH3 + H2O2 (57% of the activity with D-Met); Rhodotorula toruloides [Tishkov 2005]
- D-proline + H2O + O2 -> 2-oxopentanoic acid + NH3 + H2O2 (best substrate); Sus scrofa, Cyprinus carpio, Oncorhynchus mykiss [Tishkov 2005, Sarower 2003b]
- D-Ser + H2O + O2 -> 2-oxo-3-hydroxypropionate + NH3 + H2O2; Cyprinus carpio, Rhodotorula toruloides, Sus scrofa, Homo sapiens [Sarower 2005, Boselli 2002, Bakke 2006, Molla 2006, Setoyama 2006, Kawazoe 2006, Sacchi 2013, Hopkins 2013]
- D-Ser + H2O + O2 -> 2-oxo-3-hydroxypropionate + NH3 + H2O2 (1.3% activity compared to D-Val); Rubrobacter xylanophilus [Takahashi 2014]
- D-Ser + H2O + O2 -> 2-oxo-3-hydroxypropionate + NH3 + H2O2 (100% activity); Sus scrofa, Rhodotorula toruloides [Pernot 2008]
- D-Ser + H2O + O2 -> 2-oxo-3-hydroxypropionate + NH3 + H2O2 (18% of the activity with D-Ala); Fusarium oxysporum [Tishkov 2005]
- D-Ser + H2O + O2 -> 2-oxo-3-hydroxypropionate + NH3 + H2O2 (18% of the activity with D-Pro); Sus scrofa [Tishkov 2005]
- D-Ser + H2O + O2 -> 2-oxo-3-hydroxypropionate + NH3 + H2O2 (22% of the activity with D-Val); Trigonopsis variabilis [Tishkov 2005]
- D-Ser + H2O + O2 -> 2-oxo-3-hydroxypropionate + NH3 + H2O2 (32% of the activity with D-Ala); [Candida] boidinii [Tishkov 2005]
- D-Ser + H2O + O2 -> 2-oxo-3-hydroxypropionate + NH3 + H2O2 (41% of the activity with D-Met); Rhodotorula toruloides [Tishkov 2005]
- D-Ser + H2O + O2 -> 2-oxo-3-hydroxypropionate + NH3 + H2O2 (6% of the activity with D-Ala); Candida parapsilosis [Tishkov 2005]
- D-Ser + H2O + O2 -> 2-oxo-3-hydroxypropionate + NH3 + H2O2 (9% of the activity with D-Met); Acrostalagmus luteoalbus [Tishkov 2005]
- D-Ser + H2O + O2 -> 2-oxo-3-hydroxypropionic acid + NH3 + H2O2; Trigonopsis variabilis [Komarova 2012]
- D-serine + H2O + O2 -> 2-oxo-3-hydroxypropanoate + NH3 + H2O2; Homo sapiens [Murtas 2017]
- D-serine + H2O + O2 -> 2-oxo-3-hydroxypropionate + NH3 + H2O2; Homo sapiens, Rattus norvegicus, Mus musculus, Mus musculus C57/BL6J, Sus scrofa, Rasamsonia emersonii [Sparey 2008, Pollegioni 2007a, Kawazoe 2007b, Ferraris 2008, Hashimoto 2009, Duplantier 2009, Smith 2009, Verrall 2009, Labrie 2009b, Caldinelli 2010, Subramanian 2018, Shimekake 2019]
- D-serine + H2O + O2 -> 2-oxo-3-hydroxypropionate + NH3 + H2O2 (poor substrate); Trigonopsis variabilis [Khoronenkova 2008a]
- D-serine + H2O + O2 -> 2-oxo-3-hydroxypropionate + NH3 + H2O2 (the D-amino acid is a modulator of the N-methyl-D-aspartate receptor mediated neurotransmission); Mus musculus [Miyoshi 2009]
- D-serine + H2O + O2 -> 2-oxo-3-hydroxypropionic acid + NH3 + H2O2; Mus musculus, Gallus gallus, Homo sapiens, Rattus norvegicus, [Candida] boidinii, Sus scrofa, Rhodotorula toruloides [Park 2006, Tanaka 2007, Verrall 2007, Hashimoto 2007, Kawazoe 2007a, Pollegioni 2007a, Hashimoto 2008, Adage 2008, Sacchi 2008, Rosini 2008, Yoshikawa 2008, Corvin 2007b, Madeira 2008, Frattini 2011, Hondo 2013]
- D-serine + H2O + O2 -> 2-oxo-3-hydroxypropionic acid + NH3 + H2O2 (23% activity compared to D-alanine); Trigonopsis variabilis [Wang 2008a]
- D-serine + H2O + O2 -> 2-oxo-3-hydroxypropionic acid + NH3 + H2O2 (49% activity compared to D-alanine); Rhodotorula toruloides [Wang 2008a]
- D-serine + H2O + O2 -> 2-oxo-3-hydroxypropionic acid + NH3 + H2O2 (7.6% activity in tadpoles compared to D-proline); Xenopus laevis [Soma 2013]
- D-serine + H2O + O2 -> 3-hydroxypyruvate + NH3 + H2O2; Rattus norvegicus, Homo sapiens [Tanaka 2007, Rachadech 2020]
- D-serine + H2O + O2 -> ?; Homo sapiens [Duplantier 2009]
- D-serine + H2O + O2 -> oxo-3-hydroxypropionate + NH3 + H2O2; Homo sapiens [Kato 2018]
- D-serine + H2O + O2 <=> 3-hydroxypyruvate + NH3 + H2O2; Trigonopsis variabilis, Sus scrofa [Schraeder 1996, Setoyama 2002]
- D-Thr + H2O + O2 -> 2-oxo-3-hydroxybutyrate + NH3 + H2O2; Trigonopsis variabilis [Komarova 2012]
- D-Thr + H2O + O2 -> 2-oxo-3-hydroxybutyrate + NH3 + H2O2 (11.5% activity compared to D-Val); Rubrobacter xylanophilus [Takahashi 2014]
- D-threonine + H2O + O2 -> 2-oxo-3-hydroxybutyrate + NH3 + H2O2 (1.2% of the activity with D-Ala); [Candida] boidinii [Tishkov 2005]
- D-threonine + H2O + O2 -> 2-oxo-3-hydroxybutyrate + NH3 + H2O2 (10% of the activity with D-Met); Rhodotorula toruloides [Tishkov 2005]
- D-threonine + H2O + O2 -> 2-oxo-3-hydroxybutyrate + NH3 + H2O2 (2% of the activity with D-Ala); Fusarium oxysporum [Tishkov 2005]
- D-threonine + H2O + O2 -> 2-oxo-3-hydroxybutyrate + NH3 + H2O2 (2% of the activity with D-Pro); Sus scrofa [Tishkov 2005]
- D-threonine + H2O + O2 -> 2-oxo-3-hydroxybutyrate + NH3 + H2O2 (4% of the activity with D-Val); Trigonopsis variabilis [Tishkov 2005]
- D-threonine + H2O + O2 -> 2-oxo-3-hydroxybutyrate + NH3 + H2O2 (poor substrate); Trigonopsis variabilis [Khoronenkova 2008a]
- D-threonine + H2O + O2 -> 2-oxo-3-hydroxybutyric acid + NH3 + H2O2; Rhodotorula toruloides [Rosini 2008]
- D-threonine + H2O + O2 -> 2-oxo-3-hydroxybutyric acid + NH3 + H2O2 (18% activity compared to D-alanine); Rhodotorula toruloides [Wang 2008a]
- D-threonine + H2O + O2 -> 2-oxo-3-hydroxybutyric acid + NH3 + H2O2 (2% activity compared to D-alanine); Trigonopsis variabilis [Wang 2008a]
- D-Trp + H2O + O2 -> indol-3-pyruvate + NH3 + H2O2; Rhodotorula toruloides, Trigonopsis variabilis [Boselli 2002, Komarova 2012]
- D-Trp + H2O + O2 -> indol-3-pyruvate + NH3 + H2O2 (1.5% activity compared to D-Val); Rubrobacter xylanophilus [Takahashi 2014]
- D-Trp + H2O + O2 -> indol-3-pyruvate + NH3 + H2O2 (14% of the activity with D-Ala); Fusarium oxysporum [Tishkov 2005]
- D-Trp + H2O + O2 -> indol-3-pyruvate + NH3 + H2O2 (2% of the activity with D-Pro); Sus scrofa [Tishkov 2005]
- D-Trp + H2O + O2 -> indol-3-pyruvate + NH3 + H2O2 (38% of the activity with D-val); Trigonopsis variabilis [Tishkov 2005]
- D-Trp + H2O + O2 -> indol-3-pyruvate + NH3 + H2O2 (56% of the activity with D-Met); Rhodotorula toruloides [Tishkov 2005]
- D-Trp + H2O + O2 -> indol-3-pyruvate + NH3 + H2O2 (9% of the activity with D-Ala); Candida parapsilosis [Tishkov 2005]
- D-tryptophan + H2O + O2 -> indol-3-pyruvate + NH3 + H2O2; Rhodotorula toruloides, Rattus norvegicus, Sus scrofa, Homo sapiens [Rosini 2008, Frattini 2011, Subramanian 2018]
- D-tryptophan + H2O + O2 -> indol-3-pyruvate + NH3 + H2O2 (129% activity compared to D-alanine); Trigonopsis variabilis [Wang 2008a]
- D-tryptophan + H2O + O2 -> indol-3-pyruvate + NH3 + H2O2 (92% activity compared to D-alanine); Rhodotorula toruloides [Wang 2008a]
- D-tryptophan + H2O + O2 -> indol-3-pyruvic acid + NH3 + H2O2; Rhodotorula toruloides, Trigonopsis variabilis, Homo sapiens [Piubelli 2002, Pollegioni 2007a, Sacchi 2012]
- D-tryptophan + H2O + O2 -> indole-3-pyruvic acid + NH3 + H2O2; Homo sapiens, Sus scrofa [Nguyen 2009]
- D-Tyr + H2O + O2 -> 4-hydroxyphenylpyruvate + NH3 + H2O2; Cyprinus carpio, Todarodes pacificus [Sarower 2005, Sarower 2004]
- D-Tyr + H2O + O2 -> 4-hydroxyphenylpyruvate + NH3 + H2O2 (11.6% activity compared to D-Met); uncultured bacterium [Ou 2015]
- D-Tyr + H2O + O2 -> 4-hydroxyphenylpyruvate + NH3 + H2O2 (17.6% activity compared to D-Val); Rubrobacter xylanophilus [Takahashi 2014]
- D-Tyr + H2O + O2 -> 4-hydroxyphenylpyruvic acid + NH3 + H2O2; Trigonopsis variabilis [Komarova 2012]
- D-Tyr + H2O + O2 -> 4-hydroxyphenylpyruvic acid + NH3 + H2O2 (17% of the activity with D-Val); Trigonopsis variabilis [Tishkov 2005]
- D-Tyr + H2O + O2 -> 4-hydroxyphenylpyruvic acid + NH3 + H2O2 (26% of the activity with D-Met); Rhodotorula toruloides [Tishkov 2005]
- D-Tyr + H2O + O2 -> 4-hydroxyphenylpyruvic acid + NH3 + H2O2 (4% of the activity with D-Pro); Sus scrofa [Tishkov 2005]
- D-Tyr + H2O + O2 -> 4-hydroxyphenylpyruvic acid + NH3 + H2O2 (6% of the activity with D-Ala); Candida parapsilosis [Tishkov 2005]
- D-Tyr + H2O + O2 -> 4-hydroxyphenylpyruvic acid + NH3 + H2O2 (8% of the activity with D-Ala); Fusarium oxysporum [Tishkov 2005]
- D-tyrosine + H2O + O2 -> 3-(4-hydroxyphenyl)pyruvate + NH3 + H2O2; Homo sapiens [Murtas 2017]
- D-tyrosine + H2O + O2 -> 4-hydroxyphenylpyruvate + NH3 + H2O2; Rasamsonia emersonii [Shimekake 2019]
- D-tyrosine + H2O + O2 -> 4-hydroxyphenylpyruvic acid + NH3 + H2O2; Homo sapiens, Rhodotorula toruloides [Kawazoe 2007a, Rosini 2008, Sacchi 2012]
- D-tyrosine + H2O + O2 -> 4-hydroxyphenylpyruvic acid + NH3 + H2O2 (18% activity compared to D-alanine); Rhodotorula toruloides [Wang 2008a]
- D-tyrosine + H2O + O2 -> 4-hydroxyphenylpyruvic acid + NH3 + H2O2 (19% activity compared to D-alanine); Trigonopsis variabilis [Wang 2008a]
- D-tyrosine + H2O + O2 -> 4-hydroxyphenylpyruvic acid + NH3 + H2O2 (4.7% activity compared to D-methionine); Glutamicibacter protophormiae [Geueke 2007]
- D-tyrosine + H2O + O2 <=> 3-(4-hydroxyphenyl)pyruvate + NH3 + H2O2; Sus scrofa [Moreno 1996]
- D-Val + H2O + O2 -> 2-oxoisovalerate + NH3 + H2O2; Trigonopsis variabilis [Komarova 2012]
- D-Val + H2O + O2 -> 2-oxoisovalerate + NH3 + H2O2 (100% activity); Rubrobacter xylanophilus [Takahashi 2014]
- D-Val + H2O + O2 -> alpha-ketoisovalerate + NH3 + H2O2; Cyprinus carpio, Rhodotorula toruloides, Sus scrofa [Sarower 2005, Boselli 2002, Setoyama 2006]
- D-Val + H2O + O2 -> alpha-ketoisovalerate + NH3 + H2O2 (15% of the activity with D-Ala); Candida parapsilosis [Tishkov 2005]
- D-Val + H2O + O2 -> alpha-ketoisovalerate + NH3 + H2O2 (28% of the activity with D-Pro); Sus scrofa [Tishkov 2005]
- D-Val + H2O + O2 -> alpha-ketoisovalerate + NH3 + H2O2 (41% of the activity with D-Met); Acrostalagmus luteoalbus [Tishkov 2005]
- D-Val + H2O + O2 -> alpha-ketoisovalerate + NH3 + H2O2 (62% of the activity with D-Ala); Fusarium oxysporum [Tishkov 2005]
- D-Val + H2O + O2 -> alpha-ketoisovalerate + NH3 + H2O2 (8% of the activity with D-Ala); [Candida] boidinii [Tishkov 2005]
- D-Val + H2O + O2 -> alpha-ketoisovalerate + NH3 + H2O2 (95% of the activity with D-Met); Rhodotorula toruloides [Tishkov 2005]
- D-Val + H2O + O2 -> alpha-ketoisovalerate + NH3 + H2O2 (best substrate); Trigonopsis variabilis [Tishkov 2005]
- D-valine + H2O + O2 -> 2-oxoisovalerate + NH3 + H2O2; Rasamsonia emersonii [Shimekake 2019]
- D-valine + H2O + O2 -> alpha-ketoisovalerate + NH3 + H2O2 (highly active); Trigonopsis variabilis [Khoronenkova 2008a]
- D-valine + H2O + O2 -> alpha-ketoisovaleric acid + NH3 + H2O2; Cyprinus carpio, Rhodotorula toruloides [Pollegioni 2007a, Rosini 2008]
- D-valine + H2O + O2 -> alpha-ketoisovaleric acid + NH3 + H2O2 (0.35% activity compared to D-methionine); Glutamicibacter protophormiae [Geueke 2007]
- D-valine + H2O + O2 -> alpha-ketoisovaleric acid + NH3 + H2O2 (60% activity compared to D-alanine); Rhodotorula toruloides [Wang 2008a]
- D-valine + H2O + O2 -> alpha-ketoisovaleric acid + NH3 + H2O2 (63% activity compared to D-alanine); Trigonopsis variabilis [Wang 2008a]
- D-valine + H2O + O2 -> alpha-ketoisovaleric acid + NH3 + H2O2 (best substrate); Rhodotorula toruloides [Pollegioni 2007a, Pollegioni 2007b]
- DL-2-naphthyl-alanine + H2O + O2 => L-2-naphthyl-alanine + 2-naphthylpyruvic acid + NH3 + H2O2; Rhodotorula toruloides [Pollegioni 2011]
- DL-homophenylalanine + H2O + O2 -> homophenylpyruvate + NH3 + H2O2 (31% activity compared to D-methionine); Glutamicibacter protophormiae [Geueke 2007]
- DL-tert-leucine + H2O + O2 -> ? (0.12% activity compared to D-methionine); Glutamicibacter protophormiae [Geueke 2007]
- epsilon-N-benzoyl-D-lysine + H2O + O2 -> 6-benzylamino-2-oxohexanoate + NH3 + H2O2; Sus scrofa [Tosa 1974]
- Gly + H2O + O2 -> acetate + NH3 + H2O2; Homo sapiens [Molla 2006, Kawazoe 2006]
- Gly + H2O + O2 -> acetate + NH3 + H2O2 (1.1% activity compared to D-Val); Rubrobacter xylanophilus [Takahashi 2014]
- Gly + H2O + O2 -> acetate + NH3 + H2O2 (15% of the activity with D-Ala); Candida parapsilosis [Tishkov 2005]
- Gly + H2O + O2 -> acetate + NH3 + H2O2 (2% of the activity with D-Met); Acrostalagmus luteoalbus [Tishkov 2005]
- Gly + H2O + O2 -> acetate + NH3 + H2O2 (3% of the activity with D-Met); Rhodotorula toruloides [Tishkov 2005]
- glycine + 2 H2O + O2 -> 2 formic acid + NH3 + H2O2; Sus scrofa, Rhodotorula toruloides [Fang 2008, Rosini 2008]
- glycine + 2 H2O + O2 -> 2 formic acid + NH3 + H2O2 (2% activity compared to D-alanine); Trigonopsis variabilis [Wang 2008a]
- glycine + 2 H2O + O2 -> 2 formic acid + NH3 + H2O2 (3% activity compared to D-alanine); Rhodotorula toruloides [Wang 2008a]
- glycine + 2 H2O + O2 -> 2 formic acid + NH3 + H2O2 (poor substrate); Trigonopsis variabilis [Khoronenkova 2008a]
- glycine + H2O + O2 -> glyoxylate + NH3 + H2O2; Homo sapiens [Sacchi 2012, Murtas 2017]
- L-Ala + H2O + O2 -> pyruvate + NH3 + H2O2 (low activity); Sus scrofa [Liu 2017]
- L-Asp + H2O + O2 -> oxaloacetate + NH3 + H2O2 (low activity); Sus scrofa [Liu 2017]
- L-DOPA + H2O + O2 -> 3,4-dihydroxyphenylpyruvate + NH3 + H2O2; Homo sapiens [Pollegioni 2007a]
- L-Pro + H2O + O2 -> 2-oxopentanoic acid + NH3 + H2O2 (low activity); Sus scrofa [Liu 2017]
- N-acetyl-D-alanine + H2O + O2 -> pyruvate + aminoacetate + H2O2; Homo sapiens [Halvey 2007]
- N-methyl-D-aspartate + H2O + O2 -> ? (wild-type enzyme shows no activity, mutant enzyme M213R is active); Rhodotorula toruloides [Sacchi 2002]
- N-methyl-D-aspartate + H2O + O2 -> oxaloacetate + methylamine + H2O2; Homo sapiens [Murtas 2017]
- N-methyl-DL-Leu + H2O + O2 -> 4-methyl-2-oxopentanoate + methylamine + H2O2 (5.8% activity compared to D-Met); uncultured bacterium [Ou 2015]
- N-methyl-DL-leucine + H2O + O2 -> ? (2.1% activity compared to D-methionine); Glutamicibacter protophormiae [Geueke 2007]
- O-methyl-DL-serine + H2O + O2 -> ? (0.33% activity compared to D-methionine); Glutamicibacter protophormiae [Geueke 2007]
- tryptophan + H2O + O2 -> indol-3-pyruvic acid + NH3 + H2O2; Homo sapiens [Murtas 2017]

Enzyme: EC 1.4.3.3: D-amino-acid oxidase.

References:
[Sacchi 2002] Sacchi, S.; Lorenzi, S.; Molla, G.; Pilone, M.S.; Rossetti, C.; Pollegioni, L. Engineering the substrate specificity of D-amino-acid oxidase (2002), J. Biol. Chem., 277, 27510-27516.
[Tosa 1974] Tosa, T.; Sano, R.; Chibata, I. Immobilized D-amino acid oxidase. Preparation, some enzymatic properties, and potential uses (1974), Agric. Biol. Chem., 38, 1529-1534.
[Schraeder 1996] Schraeder, T.; Andreesen, J.R. Properties and chemical modification of D-amino acid oxidase from Trigonopsis variabilis (1996), Arch. Microbiol., 165, 41-47.
[Setoyama 2002] Setoyama, C.; Nishina,Y.; Tamaoki, H.; Mizutani, H.; Miyahara, I.; Hirotsu, K.; Shiga, K.; Miura, R. Effects of hydrogen bond in association with flavin and substrate in flavoenzyme D-amino acid oxidase. The catalytic and structural roles of gly313 and thr317 (2002), J. Biochem., 131, 59-69.
[Moreno 1996] Moreno, J.A.; Montes, F.J.; Catalan, J.; Galan, M.A. Inhibition of D-amino acid oxidase by alpha-keto acids analogs of amino acids (1996), Enzyme Microb. Technol., 18, 379-382.
[Tishkov 2005] Tishkov, V.I.; Khoronenkova, S.V. D-Amino acid oxidase: structure, catalytic mechanism, and practical application (2005), Biochemistry, 70, 40-54.
[Sarower 2005] Sarower, M.G.; Okada, S.; Abe, H. Catalytic and structural characteristics of carp hepatopancreas D-amino acid oxidase expressed in Escherichia coli (2005), Comp. Biochem. Physiol. B, 140, 417-425.
[Boselli 2002] Boselli, A.; Sacchi, S.; Job, V.; Pilone, M.S.; Pollegioni, L. Role of tyrosine 238 in the active site of Rhodotorula gracilis D-amino acid oxidase. A site-directed mutagenesis study (2002), Eur. J. Biochem., 269, 4762-4771.
[Piubelli 2002] Piubelli, L.; Caldinelli, L.; Molla, G.; Pilone, M.S.; Pollegioni, L. Conversion of the dimeric D-amino acid oxidase from Rhodotorula gracilis to a monomeric form. A rational mutagenesis approach (2002), FEBS Lett., 526, 43-48.
[Sarower 2003b] Sarower, M.G.; Matsui, T.; Abe, H. Distribution and characteristics of D-amino acid and D-aspartate oxidases in fish tissues (2003), J. Exp. Zool. A, 295, 151-159.
[Sarower 2004] Sarower, M.G.; Matsui, T.; Abe, H. Distribution and substrate specificity of D-amino acid and D-aspartate oxidases in marine invertebrates (2004), Science Asia, 30, 335-340.
[Bakke 2006] Bakke, M.; Setoyama, C.; Miura, R.; Kajiyama, N. Thermostabilization of porcine kidney D-amino acid oxidase by a single amino acid substitution (2006), Biotechnol. Bioeng., 93, 1023-1027.
[Molla 2006] Molla, G.; Sacchi, S.; Bernasconi, M.; Pilone, M.S.; Fukui, K.; Polegioni, L. Characterization of human D-amino acid oxidase (2006), FEBS Lett., 580, 2358-2364.
[Park 2006] Park, H.K.; Shishido, Y.; Ichise-Shishido, S.; Kawazoe, T.; Ono, K.; Iwana, S.; Tomita, Y.; Yorita, K.; Sakai, T.; Fukui, K. Potential role for astroglial D-amino acid oxidase in extracellular D-serine metabolism and cytotoxicity (2006), J. Biochem., 139, 295-304.
[Setoyama 2006] Setoyama, C.; Nishina, Y.; Mizutani, H.; Miyahara, I.; Hirotsu, K.; Kamiya, N.; Shiga, K.; Miura, R. Engineering the substrate specificity of porcine kidney D-amino acid oxidase by mutagenesis of the active-site lid (2006), J. Biochem., 139, 873-879.
[Kawazoe 2006] Kawazoe, T.; Tsuge, H.; Pilone, M.S.; Fukui, K. Crystal structure of human D-amino acid oxidase: context-dependent variability of the backbone conformation of the VAAGL hydrophobic stretch located at the si-face of the flavin ring (2006), Protein Sci., 15, 2708-2717.
[Tanaka 2007] Tanaka, H.; Yamamoto, A.; Ishida, T.; Horiike, K. Simultaneous measurement of D-serine dehydratase and d-amino acid oxidase activities by the detection of 2-oxo-acid formation with reverse-phase high-performance liquid chromatography (2007), Anal. Biochem., 362, 83-88.
[Verrall 2007] Verrall, L.; Walker, M.; Rawlings, N.; Benzel, I.; Kew, J.N.; Harrison, P.J.; Burnet, P.W. D-Amino acid oxidase and serine racemase in human brain: normal distribution and altered expression in schizophrenia (2007), Eur. J. Neurosci., 26, 1657-1669.
[Hashimoto 2007] Hashimoto, A.; Yoshikawa, M.; Andoh, H.; Yano, H.; Matsumoto, H.; Kawaguchi, M.; Oka, T.; Kobayashi, H. Effects of MK-801 on the expression of serine racemase and D-amino acid oxidase mRNAs and on the D-serine levels in rat brain (2007), Eur. J. Pharmacol., 555, 17-22.
[Khoronenkova 2008a] Khoronenkova, S.V.; Tishkov, V.I. High-throughput screening assay for D-amino acid oxidase (2008), Anal. Biochem., 374, 405-410.
[Pernot 2008] Pernot, P.; Mothet, J.P.; Schuvailo, O.; Soldatkin, A.; Pollegioni, L.; Pilone, M.; Adeline, M.T.; Cespuglio, R.; Marinesco, S. Characterization of a yeast D-amino acid oxidase microbiosensor for D-serine detection in the central nervous system (2008), Anal. Chem., 80, 1589-1597.
[Halvey 2007] Halvey, P.J.; Hansen, J.M.; Johnson, J.M.; Go, Y.M.; Samali, A.; Jones, D.P. Selective oxidative stress in cell nuclei by nuclear-targeted D-amino acid oxidase (2007), Antioxid. Redox Signal., 9, 807-816.
[Geueke 2007] Geueke, B.; Weckbecker, A.; Hummel, W. Overproduction and characterization of a recombinant D-amino acid oxidase from Arthrobacter protophormiae (2007), Appl. Microbiol. Biotechnol., 74, 1240-1247.
[Kawazoe 2007a] Kawazoe, T.; Tsuge, H.; Imagawa, T.; Aki, K.; Kuramitsu, S.; Fukui, K. Structural basis of D-DOPA oxidation by D-amino acid oxidase: altersodiumtive pathway for dopamine biosynthesis (2007), Biochem. Biophys. Res. Commun., 355, 385-391.
[Sparey 2008] Sparey, T.; Abeywickrema, P.; Almond, S.; Brandon, N.; Byrne, N.; Campbell, A.; Hutson, P.H.; Jacobson, M.; Jones, B.; Munshi, S.; Pascarella, D.; Pike, A.; Prasad, G.S.; Sachs, N.; Sakatis, M.; Sardana, V.; Venkatraman, S.; Young, M.B. The discovery of fused pyrrole carboxylic acids as novel, potent D-amino acid oxidase (DAO) inhibitors (2008), Bioorg. Med. Chem. Lett., 18, 3386-3391.
[Wang 2008a] Wang, S.J.; Yu, C.Y.; Lee, C.K.; Chern, M.K.; Kuan, I.C. Subunit fusion of two yeast D-amino acid oxidases enhances their thermostability and resistance to H2O2 (2008), Biotechnol. Lett., 30, 1415-1422.
[Pollegioni 2007a] Pollegioni, L.; Piubelli, L.; Sacchi, S.; Pilone, M.S.; Molla, G. Physiological functions of D-amino acid oxidases: from yeast to humans (2007), Cell. Mol. Life Sci., 64, 1373-1394.
[Kawazoe 2007b] Kawazoe, T.; Park, H.K.; Iwana, S.; Tsuge, H.; Fukui, K. Human D-amino acid oxidase: an update and review (2007), Chem. Rec., 7, 305-315.
[Pollegioni 2007b] Pollegioni, L.; Sacchi, S.; Caldinelli, L.; Boselli, A.; Pilone, M.S.; Piubelli, L.; Molla, G. Engineering the properties of D-amino acid oxidases by a rational and a directed evolution approach (2007), Curr. Protein Pept. Sci., 8, 600-618.
[Hashimoto 2008] Hashimoto, A.; Konno, R.; Yano, H.; Yoshikawa, M.; Tamaki, R.; Matsumoto, H.; Kobayashi, H. Mice lacking D-amino acid oxidase activity exhibit marked reduction of methamphetamine-induced stereotypy (2008), Eur. J. Pharmacol., 586, 221-225.
[Adage 2008] Adage, T.; Trillat, A.C.; Quattropani, A.; Perrin, D.; Cavarec, L.; Shaw, J.; Guerassimenko, O.; Giachetti, C.; Greco, B.; Chumakov, I.; Halazy, S.; Roach, A.; Zaratin, P. In vitro and in vivo pharmacological profile of AS057278, a selective D-amino acid oxidase inhibitor with potential anti-psychotic properties (2008), Eur. Neuropsychopharmacol., 18, 200-214.
[Fang 2008] Fang, J.; Deng, D.; Nakamura, H.; Akuta, T.; Qin, H.; Iyer, A.K.; Greish, K.; Maeda, H. Oxystress inducing antitumor therapeutics via tumor-targeted delivery of PEG-conjugated D-amino acid oxidase (2008), Int. J. Cancer, 122, 1135-1144.
[Sacchi 2008] Sacchi, S.; Bernasconi, M.; Martineau, M.; Mothet, J.P.; Ruzzene, M.; Pilone, M.S.; Pollegioni, L.; Molla, G. pLG72 modulates intracellular D-serine levels through its interaction with D-amino acid oxidase: Effect on schizophrenia susceptibility (2008), J. Biol. Chem., 283, 22244-22256.
[Rosini 2008] Rosini, E.; Molla, G.; Rossetti, C.; Pilone, M.S.; Pollegioni, L.; Sacchi, S. A biosensor for all D-amino acids using evolved D-amino acid oxidase (2008), J. Biotechnol., 135, 377-384.
[Ferraris 2008] Ferraris, D.; Duvall, B.; Ko, Y.S.; Thomas, A.G.; Rojas, C.; Majer, P.; Hashimoto, K.; Tsukamoto, T. Synthesis and biological evaluation of D-amino acid oxidase inhibitors (2008), J. Med. Chem., 51, 3357-3359.
[Caligiuri 2008] Caligiuri, A.; DArrigo, P.; Rosini, E.; Pedrocchi-Fantoni, G.; Tessaro, D.; Molla, G.; Servi, S.; Pollegioni, L. Activity of yeast D-amino acid oxidase on aromatic unnatural amino acids (2008), J. Mol. Catal. B, 50, 93-98.
[Yoshikawa 2008] Yoshikawa, M.; Shinomiya, T.; Takayasu, N.; Tsukamoto, H.; Kawaguchi, M.; Kobayashi, H.; Oka, T.; Hashimoto, A. Long-term treatment with morphine increases the D-serine content in the rat brain by regulating the mRNA and protein expressions of serine racemase and D-amino acid oxidase (2008), J. Pharmacol. Sci., 107, 270-276.
[Corvin 2007b] Corvin, A.; Donohoe, G.; McGhee, K.; Murphy, K.; Kenny, N.; Schwaiger, S.; Nangle, J.M.; Morris, D.; Gill, M. D-amino acid oxidase (DAO) genotype and mood symptomatology in schizophrenia (2007), Neurosci. Lett., 426, 97-100.
[Madeira 2008] Madeira, C.; Freitas, M.E.; Vargas-Lopes, C.; Wolosker, H.; Panizzutti, R. Increased brain D-amino acid oxidase (DAAO) activity in schizophrenia (2008), Schizophr. Res., 101, 76-83.
[Hashimoto 2009] Hashimoto, K.; Fujita, Y.; Horio, M.; Kunitachi, S.; Iyo, M.; Ferraris, D.; Tsukamoto, T. Co-administration of a D-amino acid oxidase inhibitor potentiates the efficacy of D-serine in attenuating prepulse inhibition deficits after administration of dizocilpine (2009), Biol. Psychiatry, 65, 1103-1106.
[Nguyen 2009] Nguyen, L.P.; Hsu, E.L.; Chowdhury, G.; Dostalek, M.; Guengerich, F.P.; Bradfield, C.A. D-amino acid oxidase generates agonists of the aryl hydrocarbon receptor from D-tryptophan (2009), Chem. Res. Toxicol., 22, 1897-1904.
[Miyoshi 2009] Miyoshi, Y.; Hamase, K.; Tojo, Y.; Mita, M.; Konno, R.; Zaitsu, K. Determination of D-serine and D-alanine in the tissues and physiological fluids of mice with various D-amino-acid oxidase activities using two-dimensional high-performance liquid chromatography with fluorescence detection (2009), J. Chromatogr. B, 877, 2506-2512.
[Duplantier 2009] Duplantier, A.J.; Becker, S.L.; Bohanon, M.J.; Borzilleri, K.A.; Chrunyk, B.A.; Downs, J.T.; Hu, L.Y.; El-Kattan, A.; James, L.C.; Liu, S.; Lu, J.; Maklad, N.; Mansour, M.N.; Mente, S.; Piotrowski, M.A.; Sakya, S.M.; Sheehan, S.; Steyn, S.J.; Strick, C.A.; Williams, V.A.; Zhang, L. Discovery, SAR, and pharmacokinetics of a novel 3-hydroxyquinolin-2(1H)-one series of potent D-amino acid oxidase (DAAO) inhibitors (2009), J. Med. Chem., 52, 3576-3585.
[Smith 2009] Smith, S.M.; Uslaner, J.M.; Yao, L.; Mullins, C.M.; Surles, N.O.; Huszar, S.L.; McNaughton, C.H.; Pascarella, D.M.; Kandebo, M.; Hinchliffe, R.M.; Sparey, T.; Brandon, N.J.; Jones, B.; Venkatraman, S.; Young, M.B.; Sachs, N.; Jacobson, M.A.; Hutson, P.H. The behavioral and neurochemical effects of a novel D-amino acid oxidase inhibitor compound 8 [4H-thieno [3,2-b]pyrrole-5-carboxylic acid] and D-serine (2009), J. Pharmacol. Exp. Ther., 328, 921-930.
[Verrall 2009] Verrall, L.; Burnet, P.W.; Betts, J.F.; Harrison, P.J. The neurobiology of D-amino acid oxidase and its involvement in schizophrenia (2009), Mol. Psychiatry, 15, 122-137.
[Labrie 2009b] Labrie, V.; Clapcote, S.J.; Roder, J.C.; Pharmacol. Biochem. Behav. 91, 610-620 (2009) Mutant mice with reduced NMDA-NR1 glycine affinity or lack of D-amino acid oxidase function exhibit altered anxiety-like behaviors
[Caldinelli 2010] Caldinelli, L.; Molla, G.; Bracci, L.; Lelli, B.; Pileri, S.; Cappelletti, P.; Sacchi, S.; Pollegioni, L. Effect of ligand binding on human D-amino acid oxidase: implications for the development of new drugs for schizophrenia treatment (2010), Protein Sci., 19, 1500-1512.
[Sacchi 2012] Sacchi, S.; Caldinelli, L.; Cappelletti, P.; Pollegioni, L.; Molla, G. Structure-function relationships in human D-amino acid oxidase (2012), Amino Acids, 43, 1833-1850.
[Komarova 2012] Komarova, N.V.; Golubev, I.V.; Khoronenkova, S.V.; Chubar, T.A.; Tishkov, V.I.; Biochemistry 77, 1181-1189 (2012) Engineering of substrate specificity of D-amino acid oxidase from the yeast Trigonopsis variabilis: directed mutagenesis of Phe258 residue
[Soma 2013] Soma, H.; Furuya, R.; Kaneko, R.; Tsukamoto, A.; Sirasu, K.; Tanigawa, M.; Nagata, Y. D-Amino acid oxidase and presence of D-proline in Xenopus laevis (2013), Comp. Biochem. Physiol. B, 166, 165-171.
[Frattini 2011] Frattini, L.F.; Piubelli, L.; Sacchi, S.; Molla, G.; Pollegioni, L. Is rat an appropriate animal model to study the involvement of D-serine catabolism in schizophrenia? Insights from characterization of D-amino acid oxidase (2011), FEBS J., 278, 4362-4373.
[Hondo 2013] Hondo, T.; Warizaya, M.; Niimi, T.; Namatame, I.; Yamaguchi, T.; Nakanishi, K.; Hamajima, T.; Harada, K.; Sakashita, H.; Matsumoto, Y.; Orita, M.; Takeuchi, M. 4-Hydroxypyridazin-3(2H)-one derivatives as novel D-amino acid oxidase inhibitors (2013), J. Med. Chem., 56, 3582-3592.
[Pollegioni 2011] Pollegioni, L.; Molla, G. New biotech applications from evolved D-amino acid oxidases (2011), Trends Biotechnol., 29, 276-283.
[Ou 2015] Ou, Q.; Liu, Y.; Deng, J.; Chen, G.; Yang, Y.; Shen, P.; Wu, B.; Jiang, C. A novel D-amino acid oxidase from a contaminated agricultural soil metagenome and its characterization (2015), Antonie van Leeuwenhoek, 107, 1615-1623 .
[Takahashi 2014] Takahashi, S.; Furukawara, M.; Omae, K.; Tadokoro, N.; Saito, Y.; Abe, K.; Kera, Y. A highly stable d-amino acid oxidase of the thermophilic bacterium Rubrobacter xylanophilus (2014), Appl. Environ. Microbiol., 80, 7219-7229 .
[Sacchi 2013] Sacchi, S. D-Serine metabolism new insights into the modulation of D-amino acid oxidase activity (2013), Biochem. Soc. Trans., 41, 1551-1556 .
[Hopkins 2013] Hopkins, S.C.; Heffernan, M.L.; Saraswat, L.D.; Bowen, C.A.; Melnick, L.; Hardy, L.W.; Orsini, M.A.; Allen, M.S.; Koch, P.; Spear, K.L.; Foglesong, R.J.; Soukri, M.; Chytil, M.; Fang, Q.K.; Jones, S.W.; Varney, M.A.; Panatier, A.; Oliet, S.H.; Pollegioni, L.; Piubelli, L.; Molla, G.; Nardini, M.; Large, T.H. Structural, kinetic, and pharmacodynamic mechanisms of D-amino acid oxidase inhibition by small molecules (2013), J. Med. Chem., 56, 3710-3724 .
[Liu 2017] Liu, Q.; Chen, L.; Zhang, Z.; Du, B.; Xiao, Y.; Yang, K.; Gong, L.; Wu, L.; Li, X.; He, Y. pH-Dependent enantioselectivity of D-amino acid oxidase in aqueous solution (2017), Sci. Rep., 7, 2994 .
[Kato 2018] Kato, Y.; Hin, N.; Maita, N.; Thomas, A.G.; Kurosawa, S.; Rojas, C.; Yorita, K.; Slusher, B.S.; Fukui, K.; Tsukamoto, T. Structural basis for potent inhibition of D-amino acid oxidase by thiophene carboxylic acids (2018), Eur. J. Med. Chem., 159, 23-34 .
[Murtas 2017] Murtas, G.; Sacchi, S.; Valentino, M.; Pollegioni, L. Biochemical properties of human D-amino acid oxidase (2017), Front. Mol. Biosci., 4, 88 .
[Rachadech 2020] Rachadech, W.; Kato, Y.; Abou El-Magd, R.M.; Shishido, Y.; Kim, S.H.; Sogabe, H.; Maita, N.; Yorita, K.; Fukui, K. P219L substitution in human D-amino acid oxidase impacts the ligand binding and catalytic efficiency (2020), J. Biochem., 168, 557-567 .
[Subramanian 2018] Subramanian, K.; Gora, A.; Spruijt, R.; Mitusinska, K.; Suarez-Diez, M.; Martins Dos Santos, V.; Schaap, P.J. Modulating D-amino acid oxidase (DAAO) substrate specificity through facilitated solvent access (2018), PLoS ONE, 13, e0198990 .
[Shimekake 2019] Shimekake, Y.; Furuichi, T.; Abe, K.; Kera, Y.; Takahashi, S. A novel thermostable D-amino acid oxidase of the thermophilic fungus Rasamsonia emersonii strain YA (2019), Sci. Rep., 9, 11948 .